iE2348C_1286: Histidine Metabolism
Organism: Escherichia coli O127:H6 str. E2348/69
10 reactions and 9 genes.

- ATP + Alpha-D-Ribose 5-phosphate <-> AMP + H+ + 5-Phospho-alpha-D-ribose 1-diphosphate in the cytosol. Phosphoribosylpyrophosphate synthetase (EC 2.7.6.1), encoded by E2348C_RS07080. MetaNetX MNXR103215.
- ATP + 5-Phospho-alpha-D-ribose 1-diphosphate -> Diphosphate + 1-(5-Phosphoribosyl)-ATP in the cytosol. ATP phosphoribosyltransferase (EC 2.4.2.17), encoded by E2348C_RS11580. Rhea 18476, 18475; KEGG R01071; MetaNetX MNXR96132.
- H2O + 1-(5-Phosphoribosyl)-ATP -> H+ + Diphosphate + 1-(5-Phosphoribosyl)-AMP in the cytosol. Phosphoribosyl-ATP pyrophosphatase (EC 3.6.1.31), encoded by E2348C_RS11615. Rhea 22829, 22828; KEGG R04035; MetaNetX MNXR103155.
- H2O + 1-(5-Phosphoribosyl)-AMP -> 1-(5-Phosphoribosyl)-5-[(5-phosphoribosylamino)methylideneamino]imidazole-4-carboxamide in the cytosol. Phosphoribosyl-AMP cyclohydrolase (EC 3.5.4.19), encoded by E2348C_RS11615. Rhea 20049, 20050; KEGG R04037; MetaNetX MNXR103154.
- 1-(5-Phosphoribosyl)-5-[(5-phosphoribosylamino)methylideneamino]imidazole-4-carboxamide <-> 5-[(5-phospho-1-deoxyribulos-1-ylamino)methylideneamino]-1-(5-phosphoribosyl)imidazole-4-carboxamide in the cytosol. 1-(5-phosphoribosyl)-5-[(5-phosphoribosylamino)methylideneamino)imidazole-4-carboxamide isomerase (EC 5.3.1.16), encoded by E2348C_RS11605. Rhea 15471, 15472; KEGG R04640; MetaNetX MNXR103169.
- L-Glutamine + 5-[(5-phospho-1-deoxyribulos-1-ylamino)methylideneamino]-1-(5-phosphoribosyl)imidazole-4-carboxamide -> 5-Amino-1-(5-Phospho-D-ribosyl)imidazole-4-carboxamide + D-erythro-1-(Imidazol-4-yl)glycerol 3-phosphate + L-Glutamate + H+ in the cytosol. Imidazole-glycerol-3-phosphate synthase (EC 4.1.3.-, 2.4.2.-), encoded by E2348C_RS11600 and E2348C_RS11610. Rhea 24796, 24794; KEGG R04558; MetaNetX MNXR100811.
- D-erythro-1-(Imidazol-4-yl)glycerol 3-phosphate -> H2O + 3-(Imidazol-4-yl)-2-oxopropyl phosphate in the cytosol. Imidazoleglycerol-phosphate dehydratase (EC 4.2.1.19), encoded by E2348C_RS11595. Rhea 11041, 11043; KEGG R03457; MetaNetX MNXR100813.
- L-Glutamate + 3-(Imidazol-4-yl)-2-oxopropyl phosphate -> 2-Oxoglutarate + L-Histidinol phosphate in the cytosol. Histidinol-phosphate transaminase (EC 2.6.1.9), encoded by E2348C_RS11590. Rhea 23747, 23745; KEGG R03243; MetaNetX MNXR95852.
- H2O + L-Histidinol phosphate -> L-Histidinol + Phosphate in the cytosol. Histidinol-phosphatase (EC 3.1.3.15), encoded by E2348C_RS11595. Rhea 14466, 14467; KEGG R03013; MetaNetX MNXR100642.
- H2O + L-Histidinol + 2 NAD+ -> 3 H+ + L-Histidine + 2 NADH in the cytosol. Histidinol dehydrogenase (EC 1.1.1.23), encoded by E2348C_RS11585. Rhea 20641, 20642; KEGG R01158; MetaNetX MNXR100587.

Genes: E2348C_RS11580, E2348C_RS11585, E2348C_RS11595, E2348C_RS11590, E2348C_RS11600, E2348C_RS11610, E2348C_RS11615, E2348C_RS11605, E2348C_RS07080